Pathway: 7,8-dihydroneopterin triphosphate biosynthesis
Organism: Rhodopseudomonas palustris (strain BisB18)

Class: Cofactor biosynthesis

Sub-pathway: 7,8-dihydroneopterin triphosphate from GTP
Step 1 of 1: GTP cyclohydrolase 1, gene folE (RPC_3114), UniProt Q212N0, EC 3.5.4.16
  GTP + H2O = 7,8-dihydroneopterin 3'-triphosphate + formate + H(+) [RHEA:17473]
  Evidence for the pathway: by sequence model
